MYC-TRRAP-KAT2A complex
Homo sapiens, CORUM

TRRAP and hGCN5 are contained in a complex which associates withthe c-Myc N terminus in vivo and after in vitro reconstitution.

Synonyms: c-Myc-TRRAP-GCN5 complex
Functions: histone acetyltransferase activity; chromatin remodeling; DNA-templated transcription
Cell line: 293 cell lysates
Purification: coimmunoprecipitation
Reference: PMID 10611234

Subunits (3):
- TRRAP (transformation/transcription domain associated protein): Transformation/transcription domain-associated protein
- MYC (MYC proto-oncogene, bHLH transcription factor): Myc proto-oncogene protein
- KAT2A (lysine acetyltransferase 2A): Histone acetyltransferase KAT2A
